anthrax toxin mechanism of action
Signed pathway graph from BioCarta. Organism: Homo sapiens.
Genes (2): MAP2K1, MAP2K2

ATP activates or gives rise to (+) cAMP
PA/cellular receptor is a complex of Cellular receptor, Protective Antigen
PA/cellular receptor activates or gives rise to (+) PrePore
PrePore activates or gives rise to (+) Edema factor
Lethal factor activates or gives rise to (+) MAP2K2; Lethal factor; Edema factor; MAP2K1
MAP2K1 promotes (+) necrosis (process)
Edema factor activates or gives rise to (+) cAMP; Lethal factor
cAMP promotes (+) inflammatory response (process)
MAP2K2 promotes (+) necrosis (process)